Pathway figure: Metabolic reprogramming in thyroid cancer and therapeutic resistance
Paper: Metabolic Reprogramming in Thyroid Cancer. Sang-Hyeon Ju, et al. Endocrinol Metab (Seoul). 2024 Jun;39(3). PMC11220218, F1
Text mining of the figure suggests these Homo sapiens genes: G6PD, SHMT1, CIC, MTOR, BRAF

Caption: Metabolic reprogramming in thyroid cancer and therapeutic resistance. (A) Metabolic reprogramming of thyroid cancer is illustrated. Glucose import is increased by higher levels of glucose transporter 1 (GLUT1) and GLUT3 in the cell membrane. Glycolysis is upregulated by the elevated expression of hexokinase 2 (HK2) and the rate-limiting enzyme of glycolysis, phosphofructokinase-1 (PFK-1). Increased lactate dehydrogenase (LDH) convert pyruvate into lactate, which is exported to the tumor microenvironment via monocarboxylate transporter 4 (MCT4). The final product of glycolysis, pyruvate, is converted into acetyl coenzyme A (acetyl-CoA) in oxygen-enriched conditions, and enters the tricarboxylic acid (TCA) cycle in the mitochondria. Citrate, an intermediate of the TCA cycle, could be exported to the cytoplasm via mitochondrial citrate carrier (CIC) and used for fatty acid synthesis. During glycolysis, the shunt pathways, including the pentose phosphate pathway (PPP) and serine synthesis pathway, are activated to produce ribose-5-phosphate (R5P) and nicotinamide adenine dinucleotide phosphate from PPP and serine and nicotinamide adenine dinucleotide from the serine synthesis pathway. The serine synthesis pathway is closely connected to one-carbon metabolism by the serine hydroxymethyltransferase (SHMT) enzyme. The amino acid transporters, L-type amino acid transporter 1 (LAT1) and alanine-serine-cysteine transporter 2 (ASCT2), are upregulated in thyroid cancer cells. The imported glutamine enters the mitochondria via glutamate carrier 1 (GC1) and is hydrolyzed by glutaminase to yield glutamate, which is converted into α-ketoglutarate (α-KG) to enter the TCA cycle. (B) The pathologic signaling pathways and related metabolic reprogramming in thyroid cancer cells that induce resistance to therapies. G6P, glucose-6-phosphate; G6PD, glucose-6-phosphate dehydrogenase; 6PGD, 6-phosphogluconate dehydrogenase; F6P, fructose-6-phosphate; F1,6BP, fructose 1,6-bisphosphate; 3-PG, 3-phosphoglycerate; THF, tetrahydrofolate; meTHF, 5,10-methylenetetrahydrofolate; EAA, essential amino acids; PI3K, phosphoinositide 3-kinase; mTOR, mammalian target of rapamycin; MAPK, mitogen-activated protein kinase; HIF-α, hypoxia-inducible factor 1α; ATC, anaplastic thyroid cancer; RAI, radioactive iodine
